MNXR173686: CTP,CTP,ATP:tRNA cytidylyl,cytidylyl,adenylyltransferase

Reaction: 2 CTP (MNXM1103718) + ATP (MNXM3) + tRNA precursor (MNXM5965) = 3 diphosphate (MNXM11) + tRNA with a 3' CCA end (MNXM728033)
Not balanced or not checked.
EC numbers: 2.7.7.72 (CCA tRNA nucleotidyltransferase)

The same reaction in each source database:
- ModelSEED rxn16219 (CTP,CTP,ATP:tRNA cytidylyl,cytidylyl,adenylyltransferase; R09382): ATP + 2 CTP + tRNA precursor = 3 PPi + tRNA with a 3' CCA end
